3-(3-chloro-4-hydroxyphenylamino)-4-(4-nitrophenyl)-1H-pyrrole-2,5-dione
Rattus norvegicus, Comparative Toxicogenomics Database, MeSH C417520

3-(3-chloro-4-hydroxyphenylamino)-4-(4-nitrophenyl)-1H-pyrrole-2,5-dione results in increased expression of mRNA:
- Ccnd1, Lef1 (PMID 25381574)

Interactions in context:
- 3-(3-chloro-4-hydroxyphenylamino)-4-(4-nitrophenyl)-1H-pyrrole-2,5-dione inhibits the reaction [Sevoflurane results in increased cleavage of CASP3 protein] (PMID 33548343)
- [3-(3-chloro-4-hydroxyphenylamino)-4-(4-nitrophenyl)-1H-pyrrole-2,5-dione co-treated with WNT3A protein] results in increased expression of CCND1 mRNA (PMID 25381574)
- bisphenol A inhibits the reaction [3-(3-chloro-4-hydroxyphenylamino)-4-(4-nitrophenyl)-1H-pyrrole-2,5-dione results in increased expression of CCND1 mRNA] (PMID 25381574)
- 3-(3-chloro-4-hydroxyphenylamino)-4-(4-nitrophenyl)-1H-pyrrole-2,5-dione inhibits the reaction [Resveratrol inhibits the reaction [Colforsin results in increased phosphorylation of CREB1 protein]] (PMID 23292070)
- 3-(3-chloro-4-hydroxyphenylamino)-4-(4-nitrophenyl)-1H-pyrrole-2,5-dione inhibits the reaction [sodium arsenite results in decreased phosphorylation of CREB1 protein] (PMID 29723552)
- 3-(3-chloro-4-hydroxyphenylamino)-4-(4-nitrophenyl)-1H-pyrrole-2,5-dione inhibits the reaction [Sevoflurane results in decreased expression of DBN1 protein] (PMID 33548343)
- DPYSL2 protein affects the reaction [3-(3-chloro-4-hydroxyphenylamino)-4-(4-nitrophenyl)-1H-pyrrole-2,5-dione inhibits the reaction [Sevoflurane results in decreased expression of DBN1 protein]] (PMID 33548343)
- 3-(3-chloro-4-hydroxyphenylamino)-4-(4-nitrophenyl)-1H-pyrrole-2,5-dione inhibits the reaction [Sevoflurane results in decreased expression of DLG4 protein] (PMID 33548343)
- DPYSL2 protein affects the reaction [3-(3-chloro-4-hydroxyphenylamino)-4-(4-nitrophenyl)-1H-pyrrole-2,5-dione inhibits the reaction [Sevoflurane results in decreased expression of DLG4 protein]] (PMID 33548343)
- 3-(3-chloro-4-hydroxyphenylamino)-4-(4-nitrophenyl)-1H-pyrrole-2,5-dione inhibits the reaction [Sevoflurane results in increased phosphorylation of DPYSL2 protein] (PMID 33548343)
- DPYSL2 protein affects the reaction [3-(3-chloro-4-hydroxyphenylamino)-4-(4-nitrophenyl)-1H-pyrrole-2,5-dione inhibits the reaction [Sevoflurane results in decreased expression of SYP protein]] (PMID 33548343)
- 3-(3-chloro-4-hydroxyphenylamino)-4-(4-nitrophenyl)-1H-pyrrole-2,5-dione inhibits the reaction [Sevoflurane results in decreased phosphorylation of GSK3B protein] (PMID 33548343)
- bisphenol A inhibits the reaction [3-(3-chloro-4-hydroxyphenylamino)-4-(4-nitrophenyl)-1H-pyrrole-2,5-dione results in increased expression of LEF1 mRNA] (PMID 25381574)
- WNT3A protein promotes the reaction [3-(3-chloro-4-hydroxyphenylamino)-4-(4-nitrophenyl)-1H-pyrrole-2,5-dione results in increased expression of LEF1 mRNA] (PMID 25381574)
- 3-(3-chloro-4-hydroxyphenylamino)-4-(4-nitrophenyl)-1H-pyrrole-2,5-dione inhibits the reaction [Sevoflurane results in decreased expression of SYP protein] (PMID 33548343)

Effects on cell and tissue processes:
- 3-(3-chloro-4-hydroxyphenylamino)-4-(4-nitrophenyl)-1H-pyrrole-2,5-dione inhibits the reaction [[Potassium deficiency results in increased activity of GSK3B protein] which results in increased apoptotic process], in Cerebellum, Neurons, Cells, Cultured (PMID 15950778)
- [3-(3-chloro-4-hydroxyphenylamino)-4-(4-nitrophenyl)-1H-pyrrole-2,5-dione results in decreased activity of GSK3B protein] which results in increased cell population proliferation, in Neuroglia, Cell Line (PMID 21711903)
- 3-(3-chloro-4-hydroxyphenylamino)-4-(4-nitrophenyl)-1H-pyrrole-2,5-dione inhibits the reaction [Sevoflurane results in decreased dendrite arborization], in CA1 Region, Hippocampal, Pyramidal Cells, Dendrites (PMID 33548343)
- 3-(3-chloro-4-hydroxyphenylamino)-4-(4-nitrophenyl)-1H-pyrrole-2,5-dione inhibits the reaction [Sevoflurane results in decreased dendrite arborization], in CA3 Region, Hippocampal, Pyramidal Cells, Dendrites (PMID 33548343)
- 3-(3-chloro-4-hydroxyphenylamino)-4-(4-nitrophenyl)-1H-pyrrole-2,5-dione inhibits the reaction [Sevoflurane results in decreased dendrite arborization], in Dentate Gyrus, Pyramidal Cells, Dendrites (PMID 33548343)
- 3-(3-chloro-4-hydroxyphenylamino)-4-(4-nitrophenyl)-1H-pyrrole-2,5-dione inhibits the reaction [Sevoflurane results in decreased dendritic spine morphogenesis], in CA1 Region, Hippocampal, Pyramidal Cells, Dendrites (PMID 33548343)
- 3-(3-chloro-4-hydroxyphenylamino)-4-(4-nitrophenyl)-1H-pyrrole-2,5-dione inhibits the reaction [Sevoflurane results in decreased dendritic spine morphogenesis], in CA3 Region, Hippocampal, Pyramidal Cells, Dendrites (PMID 33548343)
- 3-(3-chloro-4-hydroxyphenylamino)-4-(4-nitrophenyl)-1H-pyrrole-2,5-dione inhibits the reaction [Sevoflurane results in decreased dendritic spine morphogenesis], in Dentate Gyrus, Pyramidal Cells, Dendrites (PMID 33548343)
- 3-(3-chloro-4-hydroxyphenylamino)-4-(4-nitrophenyl)-1H-pyrrole-2,5-dione inhibits the reaction [Propofol results in decreased learning or memory], in Hippocampus (PMID 31187143)
- 3-(3-chloro-4-hydroxyphenylamino)-4-(4-nitrophenyl)-1H-pyrrole-2,5-dione inhibits the reaction [Sevoflurane results in decreased long-term synaptic potentiation], in Hippocampus (PMID 33548343)
- DPYSL2 protein affects the reaction [3-(3-chloro-4-hydroxyphenylamino)-4-(4-nitrophenyl)-1H-pyrrole-2,5-dione inhibits the reaction [Sevoflurane results in decreased long-term synaptic potentiation]], in Hippocampus (PMID 33548343)
- 3-(3-chloro-4-hydroxyphenylamino)-4-(4-nitrophenyl)-1H-pyrrole-2,5-dione inhibits the reaction [Sevoflurane results in decreased memory] (PMID 33548343)
- DPYSL2 protein affects the reaction [3-(3-chloro-4-hydroxyphenylamino)-4-(4-nitrophenyl)-1H-pyrrole-2,5-dione inhibits the reaction [Sevoflurane results in decreased memory]] (PMID 33548343)
- 3-(3-chloro-4-hydroxyphenylamino)-4-(4-nitrophenyl)-1H-pyrrole-2,5-dione inhibits the reaction [Propofol results in increased negative regulation of cell population proliferation], in Dentate Gyrus, Neurons (PMID 31187143)
- 3-(3-chloro-4-hydroxyphenylamino)-4-(4-nitrophenyl)-1H-pyrrole-2,5-dione inhibits the reaction [Propofol results in increased positive regulation of hippocampal neuron apoptotic process], in Hippocampus, Neurons, Astrocytes (PMID 31187143)
